Increase, COX-2 expression leads to Altered, Cardiovascular development/function
Key event relationship 1351, AOP-Wiki
Upstream event: Increase, COX-2 expression
Downstream event: Altered, Cardiovascular development/function

Taxa (evidence): Danio rerio (high), Oryzias latipes (high), Gallus gallus (high)
Life stages: Embryo (high), Development (high)
Sex: Unspecific (high)

Part of:
- Aryl hydrocarbon receptor activation leading to early life stage mortality, via increased COX-2 (AOP 21)

Description:
- The precise role that COX-2 plays in altered cardiovascular development/function has not been investigated. However, the prostaglandin synthesis pathway, of which COX-2 is a rate limiting step, is known to have roles in development of the heart (Dong et al 2010; Huang et al 2007; Teraoka et al 2008; 2014).

Biological plausibility:
- The prostaglandin synthesis pathway, of which COX-2 is a rate limiting step, is known to have roles in development of the heart and therefore altered levels of expression of COX-2 could be expected to result in altered development of the heart.

Empirical evidence:
- Blocking induction of COX-2 through knockdown of COX-2 or through selective antagonists of COX-2 in zebrafish, Japanese medaka (Oryzias latipes), and chicken (Gallus gallus) prevents alteration in cardiovascular development and function by 2,3,7,8-TCDD, including prevention of pericardial edema, changes in heart size, and reduction in blood blow (Dong et al 2010; Teraoka et al 2008; 2014).
- Knockdown of and selective antagonists of thromboxane A synthase 1 (CYP5A), which is down-stream of COX-2 in the prostaglandin synthesis pathway, prevents alteration in cardiovascular development and function by 2,3,7,8-TCDD (Teraoka et al 2008).
COX-2 Cardiovascular Development Roles:
- Transgenic mice (Mus musculus) that over express COX-2 display altered cardiac remodeling that results in cardiomyocyte hypertrophy (Streicher et al 2010). However, significantly impaired cardiac function was not observed in the strain of transgenic mice investigated in this study (Streicher et al 2010).
- Embryos of zebrafish (Danio rerio) exposed to the COX-2 inducers, aristolochic acid and doxorubicin, develop hypertrophy of the heart, disorganization of cardiomyocytes, and loss of endocardium (Huang et al 2007). These effects result in reduced function of the heart and eventually cause death in zebrafish (Huang et al 2007).
- COX-2 has also been demonstrated to have roles in cardiovascular development in humans, chicken (Gallus gallus), and Japanese medaka (Oryzias latipes) (Fujisawa et al 2014; Gullestad & Aukrust 2005; Hocherl et al 2002; Huang et al 2007; Wong et al 1998).

Uncertainties and inconsistencies:
- Intermediary steps between increased expression of COX-2 and altered heart development and function have not been investigated.
- The precise role of COX-2 and the prostaglandin synthesis pathway in early development of the heart is not known.

Quantitative understanding:
- There is an R2 of 0.84 between relative COX-2 mRNA and altered heart development measured as pericardial area in embryos of Japanese medaka exposed to the COX-2 inducer, 2,3,7,8-teterachlorodibenzo-p-dioxin (TCDD) (Dong et al 2010).

Taxonomic applicability:
- Links between induction of COX-2 and alteration of cardiovascular development and function has only been demonstrated in zebrafish, Japanese medaka, and chicken (Dong et al 2010; Teraoka et al 2008; 2014).
- However, it is acknowledged that this key event relationship could be applicable to all vertebrate taxa and some invertebrate taxa based on presence of COX-2 genes and a cardiovascular system.

References:
Dong, W.; Matsumura, F.; Kullman, S.W. (2010). TCDD induced pericardial edema and relative COX-2 expression in medaka (Oryzias latipes) embryos. Toxicol. Sci. 118 (1), 213-223.
Fujisaw, N.; Nakayama, S.M.M.; Ikenaka, Y.; Ishizuka, M. 2014. TCDD-induced chick cardiotoxicity is abolished by a selective cyclooxygenase-2 (COX-2) inhibitor NS398. Arch. Toxicol. 88, 1739-1748.
Huang, C.C.; Chen, P.C.; Huang, C.W.; Yu, J. (2007). Aristolochic acid induces heart failure in zebrafish embryos that is mediated by inflammation. Toxicol. Sci. 100, 486-494.
Teraoka, H.; Kubota, A.; Kawai, Y.; Hiraga, T. (2008). Prostanoid signaling mediates circulation failure caused by TCDD in developing zebrafish. Interdis. Studies Environ. Chem. Biol. Resp. Chem. Pollut. 61-80.
Teraoka, H.; Okuno, Y.; Nijoukubo, D.; Yamakoshi, A.; Peterson, R.E.; Stegeman, J.J.; Kitazawa, T.; Hiraga, T.; Kubota, A. (2014). Involvement of COX2-thromboxane pathway in TCDD-induced precardiac edema in developing zebrafish. Aquat. Toxicol. 154, 19-25.